Organism: Homo sapiens

Regulation collected from pathway and interaction resources:
1. SLC4A1 (Band 3 anion transport protein) activates [this gene product] [HINT, IntAct, Wang; PMID 19438409, 23219802, 35835865]
2. LMO2 (Rhombotin-2) represses transcription of [this gene product] [ExTRI, TRRUST; PMID 14749362, 18844071]
3. GATA1 (Erythroid transcription factor) induces transcription of [this gene product] [ENCODE-proximal, ExTRI, NTNU.Curated; PMID 14749362]
4. TAL1 (T-cell acute lymphocytic leukemia protein 1) induces transcription of [this gene product] [ExTRI, PAZAR, Pavlidis2021, DoRothEA confidence D; PMID 14749362]
5. YY1 (Transcriptional repressor protein YY1) induces transcription of [this gene product] [NTNU.Curated; PMID 9747880]
6. Binding partners, no direction known: CREB3 [HINT, IntAct; PMID 25910212, 31515488]; EVA1A [HuRI, IntAct; PMID 32296183]; [this gene product] [HINT, HPRD, IntAct, Lit-BM-17; PMID 14681217, 15067009, 22649687, 23155421, 25315821, 26642914, 9082985, 8785502, 18674540]; KEAP1 [HINT, HuRI, IntAct; PMID 25910212, 31515488, 32296183]; SGTA [HINT, HuRI, IntAct; PMID 25910212, 32296183]

Intercellular roles and location: cell surface, extracellular, intracellular, plasma membrane, plasma membrane transmembrane, receptor, transmembrane, transmembrane predicted

Target: GYPA
Identifier: P02724
Protein name: Glycophorin-A